hsa-miR-124-5p
Type: microRNA
Organism: Homo sapiens
Identifier: URS00003AA409_9606

Targets:
- hsa-miR-124-5p (microRNA) represses the expression of ABCB1 by post transcriptional regulation (indirect). PMID 25861751
- hsa-miR-124-5p (microRNA) represses the expression of FZD5 by post transcriptional regulation. PMID 25861751
- hsa-miR-124-5p (microRNA) represses the expression of SPHK1 by post transcriptional regulation. PMID 22450659